Cytosol
Organism: Homo sapiens
Source: HPA subcellular, main location

Members (1567):
- AANAT, AAR2, AARS1, ABCE1, ABCF1, ABCF2, ABCF3, ABHD13, ABL2, ABLIM1, ABR, ABRAXAS2, ABTB1, ACACA, ACAT2, ACCSL, ACLY, ACMSD, ACOT11, ACOT12, ACOT7, ACOXL, ACP5, ACSBG2, ACTL8, ACTR2, ACVR1B, ACVR2A, ACYP1, ADAM17, ADAMTS15, ADORA2B, ADRA1A, ADSL, ADSS2, AFAP1L2, AFG2A, AFTPH, AGBL3, AGFG2, AGRN, AHCY, AHCYL1, AHCYL2, AHNAK2, AHR, AHSA1, AIF1, AIMP1, AIMP2
- AIP, AIRIM, AK1, AK5, AKAP13, AKNAD1, AKR1A1, AKR1B1, AKR1B10, AKR1B15, AKR7A2, AKR7A3, AKR7L, AKT1S1, ALAD, ALDH1A1, ALDH1L1, ALDH9A1, ALDOA, ALG5, ALOX12, ALOX12B, ALPK2, ALPL, AMDHD1, AMOTL1, AMPD2, AMPH, ANAPC16, ANKH, ANKMY2, ANKRD34A, ANKRD45, ANKRD46, ANTKMT, ANXA4, ANXA6, AOC3, AOX1, AP3D1, APEH, AR, ARF1, ARF6, ARFGAP3, ARHGAP1, ARHGAP11A, ARHGAP18, ARHGAP26, ARHGAP4
- ARHGAP6, ARHGDIA, ARHGDIB, ARHGEF17, ARHGEF18, ARHGEF3, ARHGEF37, ARHGEF9, ARMC6, ARMC7, ARMCX6, ASAP2, ASCC3, ASL, ASMTL, ASNS, ASNSD1, ASPA, ASPRV1, ASS1, ASTN2, ASZ1, ATAT1, ATG13, ATG16L1, ATG7, ATIC, ATP6V0A4, ATP6V0B, ATP8A1, ATPAF2, ATRN, ATXN2, ATXN2L, AUH, AZIN2, BAALC, BABAM2, BAG2, BAG3, BBC3, BCAP29, BCDIN3D, BCL10, BCL2L14, BDH2, BECN1, BEX1, BEX2, BEX3
- BHMT, BICC1, BID, BIN1, BLID, BLVRA, BLVRB, BMERB1, BMF, BMPR1A, BNIP2, BNIP5, BNIPL, BRAP, BTBD17, BTBD19, BTF3, BUB1B, C10orf62, C10orf90, C12orf60, C12orf71, C15orf39, C19orf12, C19orf67, C1orf198, C1orf94, C2CD5, C3orf18, C3orf49, C3orf70, C4orf46, C6orf47, C6orf62, C7orf57, C8orf48, C8orf88, C9orf43, CA4, CA7, CACNA2D2, CACYBP, CAD, CALB2, CALCOCO1, CALCOCO2, CALM1, CAMK1, CAMK2N1, CAMKK1
- CAMKK2, CAMTA1, CAP1, CAPN1, CAPN7, CAPNS2, CAPRIN1, CAPRIN2, CAPS, CAPZA2, CARD10, CARD14, CARS1, CASP1, CASP4, CASP6, CBL, CBLB, CC2D1A, CCDC134, CCDC144A, CCDC167, CCDC198, CCDC27, CCDC3, CCDC43, CCDC50, CCDC6, CCDC9, CCHCR1, CCN4, CCNB1, CCNB2, CCNJ, CCT2, CCT3, CCT4, CCT6A, CCT6B, CCT7, CD164L2, CD207, CDAN1, CDC37, CDC37L1, CDC42BPG, CDCA3, CDH24, CDK19, CDK3
- CDK5RAP3, CDKN3, CDPF1, CDR2L, CDV3, CELA3A, CELA3B, CELSR2, CEP192, CEP89, CES4A, CFAP107, CHAC2, CHKB, CHMP2A, CHMP2B, CHN1, CHODL, CHORDC1, CHPF, CHST10, CHST15, CHURC1, CIAO3, CIP2A, CIT, CKB, CLCN2, CLIC1, CLU, CMAS, CNEP1R1, CNKSR1, CNKSR3, CNNM3, CNOT1, CNOT3, CNOT6, CNOT6L, CNPY2, CNRIP1, COL21A1, COL28A1, COL6A1, COL6A2, COMMD4, COQ10B, COQ2, CORO1A, COTL1
- COX19, CPD, CPEB2, CPEB3, CPNE5, CPNE9, CPPED1, CRADD, CRELD1, CRYAA, CRYGS, CRYM, CRYZ, CSDE1, CSGALNACT1, CSNK1A1, CSNK1A1L, CSNK1G1, CSRP3, CSTB, CTBS, CTIF, CTPS1, CTU1, CUL9, CYP26B1, CYP3A4, CYP3A43, CYP3A5, CYP3A7, CYTH2, CYTH3, CYTIP, CZIB, DAAM1, DAD1, DARS1, DCAF12L1, DCAF12L2, DCBLD1, DCLK3, DCTN3, DCTN6, DCX, DDHD2, DDIT4, DDO, DDX3X, DDX3Y, DDX60
- DENND1B, DENND1C, DENR, DESI1, DGKD, DGLUCY, DHRS11, DHRSX, DHX29, DHX57, DICER1, DIPK1A, DIXDC1, DLC1, DLEC1, DLGAP1, DLGAP5, DMPK, DNAAF3, DNAAF5, DNAI7, DNAJA1, DNAJC2, DNAJC24, DNAJC27, DNAJC6, DNM1L, DNPEP, DOCK3, DOCK5, DOCK6, DOHH, DOK1, DOK4, DORIP1, DPH2, DPP3, DPP8, DPP9, DPYSL3, DRAP1, DRC12, DUS2, DUS4L, DUSP8, ECM1, EDN2, EEF1A1, EEF1A2, EEF1G
- EEIG1, EFCAB14, EFHB, EFHD2, EFL1, EGLN1, EGLN3, EIF1AX, EIF1AY, EIF2A, EIF2AK2, EIF2AK4, EIF2B1, EIF2B5, EIF2D, EIF2S1, EIF3B, EIF3C, EIF3CL, EIF3D, EIF3E, EIF3G, EIF3H, EIF3I, EIF3J, EIF3K, EIF3M, EIF4A1, EIF4A2, EIF4G1, EIF4G2, EIF4G3, EIF4H, EIF5, EIF5A, EIF5AL1, EIF5B, ELMO2, ELOF1, ELP1, ELP2, ELP3, ENGASE, ENOX2, ENPP5, EPHX2, EPRS1, EPS8L1, ERMARD, ERRFI1
- ERVV-1, ERVV-2, EVA1C, EXOC7, EXOC8, EYA2, FAAH, FABP5, FAH, FAM120A, FAM13A, FAM151B, FAM185A, FAM221A, FAM43B, FAM53B, FAM83E, FAM83G, FAM83H, FAM90A27P, FARP1, FARP2, FARSA, FAT4, FBXL22, FBXW12, FBXW8, FBXW9, FCRLB, FDPS, FER, FGF13, FHIP1A, FHL1, FHOD1, FKBP14, FKBP3, FKBP4, FLCN, FMNL1, FMNL2, FMR1, FNDC8, FNIP2, FNTA, FOCAD, FREM2, FRYL, FSD1, FSD2
- FTCD, FTL, FTO, FTSJ1, FUZ, FXR1, FXR2, FXYD4, G2E3, G3BP1, G3BP2, G6PD, GALK1, GALNS, GALT, GANC, GAREM2, GARS1, GART, GAS6, GBE1, GCA, GCK, GCN1, GCSAML, GDI1, GDPGP1, GEMIN5, GFER, GFUS, GGPS1, GGT6, GID4, GIGYF2, GLOD4, GLT1D1, GLTP, GLYCTK, GMPS, GNA12, GNA13, GNAI2, GNB1L, GNE, GNMT, GP5, GPI, GPR157, GPR34, GPRASP1
- GPRASP2, GPRASP3, GPSM2, GPX1, GPX2, GRAMD2B, GRB2, GRHPR, GRIP2, GRM7, GSDME, GSPT1, GSPT2, GSR, GSTA1, GSTA2, GSTA3, GSTA5, GSTM1, GSTM2, GSTM3, GSTM4, GSTM5, GSTT2, GSTT2B, GSTZ1, GTDC1, GUCY1B1, H6PD, HAL, HAP1, HARS1, HAUS1, HBZ, HDAC7, HDX, HECA, HERC2, HERC3, HERC4, HERC6, HIDE1, HINT1, HIPK3, HLCS, HOMER1, HOMER2, HOMER3, HPCAL4, HPF1
- HPGD, HPRT1, HPS5, HPS6, HSD17B1, HSP90AA1, HSPA4L, HSPB8, HSPBP1, HSPH1, HTATIP2, IDO2, IFI27L2, IFIT1, IFNLR1, IFT81, IFTAP, IGF2BP1, IGF2BP2, IGF2BP3, IGFL4, IGSF1, IKBKB, IKBKE, IKBKG, IL10RB, IL1A, IL20RA, IL23A, IL36G, IMPDH1, IMPDH2, INHBC, INPP5A, INPP5B, INPP5D, INPP5J, INPPL1, INTS10, INTS11, IPO4, IPO9, IPPK, IQCH, IQCJ-SCHIP1, IQSEC1, IRAG1, IRAK1, IRF3, IRF6
- IRF9, IRS2, ITGB1BP2, ITK, IVL, IVNS1ABP, JMJD7, JPH4, JPT1, KANK4, KANSL1L, KARS1, KATNB1, KCMF1, KCNMB4, KCNS3, KCTD21, KCTD3, KHDC1, KHDC1L, KIAA0232, KIAA0513, KIF21A, KLHDC1, KLHDC8B, KLHL13, KLHL14, KLHL15, KLHL28, KLHL36, KLHL41, KLHL9, KMT2D, KNTC1, KPNA5, KPNA6, KRAS, KRBOX5, KRCC1, KRT18, KRT75, KRT86, KSR1, KYAT1, KYAT3, KYNU, LACTB2, LAMP5, LAMTOR5, LAP3
- LAPTM5, LARP1B, LARP4, LARP4B, LAS2, LAYN, LCMT2, LCP2, LDHA, LDHAL6B, LDHB, LDHC, LDHD, LECT2, LGALS1, LGALS12, LGALS9, LGALS9B, LGALS9C, LHX5, LIF, LIMS1, LIMS3, LIMS4, LIN28A, LIPE, LIX1, LIX1L, LLGL2, LMBR1, LMLN, LMOD1, LPIN1, LPIN2, LPIN3, LRCH3, LRIG1, LRIG3, LRRC1, LRRC18, LRRC37B, LRRC4C, LRRC73, LRRFIP1, LRRK1, LRSAM1, LRTM2, LSAMP, LSM12, LSMEM1
- LTA4H, LTN1, LTV1, LURAP1, LYPD6, LYPLAL1, LYRM2, LYSMD3, LYSMD4, LZTFL1, MACO1, MAGEA1, MAGEB2, MAGED1, MAGEE1, MAP1A, MAP1B, MAP2K2, MAP3K1, MAP3K19, MAP3K20, MAP3K4, MAP3K5, MAP3K7, MAP3K8, MAP4K5, MAP6D1, MAP7, MAPK11, MAPK6, MARCKSL1, MARK4, MARS1, MAST2, MB21D2, MBIP, MBOAT7, MCRIP1, MCTS1, MCTS2, MEAK7, METAP1, METTL13, METTL8, MEX3A, MFGE8, MGST2, MICAL2, MIF, MIGA2
- MIPOL1, MLC1, MMAA, MMP10, MMP14, MMP16, MMP9, MMUT, MOCS1, MOCS2, MOGAT1, MON1A, MON1B, MOSPD3, MOV10, MOXD1, MPI, MPP4, MRAS, MROH2A, MSI2, MST1R, MSTO1, MT-ND3, MTAP, MTHFD1, MTHFS, MTURN, MVD, MVP, MXD4, MYD88, MYH15, MYO15B, MYO1D, MYO1F, MYO5C, MYO9B, N4BP2L1, NAA10, NAA15, NAA16, NAA20, NAA30, NAALADL1, NACA, NACA2, NACAD, NAGK, NANP
- NAPA, NAPB, NAPEPLD, NARS1, NCAPH, NCBP1, NCCRP1, NCDN, NCF2, NCF4, NCKAP1, NCKAP1L, NCSTN, NDOR1, NDRG3, NDRG4, NDST2, NEK1, NEK4, NEURL1B, NFKBIA, NFKBID, NFU1, NIBAN3, NICOL1, NIM1K, NIT2, NKAIN2, NKAPD1, NKX1-1, NKX1-2, NLRC3, NLRC4, NLRC5, NLRP11, NLRP14, NME1, NME2, NME5, NME8, NME9, NMNAT2, NMT1, NOB1, NOSTRIN, NPEPPS, NPR3, NPRL3, NQO1, NQO2
- NRARP, NRBP1, NRBP2, NRIP3, NT5C, NTN1, NTPCR, NUDC, NUDT1, NUDT10, NUDT11, NUDT19, NUDT3, NUDT4, NUDT4B, NXN, NXNL2, OGA, OLA1, OLFML2B, OPA3, OPTN, OSBP2, OSBPL2, OSBPL3, OSTF1, OSTM1, OTOGL, OTUB1, OTUD1, OTUD3, OTUD4, OTUD5, OTUD6A, OTUD7A, OXSR1, P2RY2, P4HA3, PA2G4, PABPC1, PABPC1L, PABPC3, PABPC4, PACSIN3, PADI1, PAFAH1B2, PAICS, PAIP2B, PANK2, PANK4
- PAQR7, PARP14, PASK, PBK, PCBP4, PCDH18, PCDH19, PCMT1, PCNX3, PCNX4, PCYT2, PDAP1, PDCD1LG2, PDCD5, PDCD6, PDCL, PDCL3, PDE2A, PDE5A, PDE9A, PDLIM3, PDPK1, PDSS1, PDSS2, PDZK1IP1, PDZRN3, PEA15, PEAK3, PEG10, PER1, PER3, PFKP, PFN1, PGGHG, PGM1, PGM5, PHKG2, PHPT1, PHYHIPL, PI4K2B, PICK1, PIGV, PIH1D1, PIK3R1, PIK3R5, PIM1, PIM2, PIM3, PIP4K2C, PIP5KL1
- PIRT, PISD, PITPNA, PITPNC1, PITPNM1, PKLR, PKM, PLA2G4A, PLA2G4C, PLA2G4D, PLA2R1, PLAAT5, PLAC8, PLCB2, PLCD4, PLCE1, PLCXD1, PLEKHM3, PLPBP, PLVAP, PMM1, PNMA1, PNP, PNPLA7, PPCDC, PPFIA1, PPID, PPM1A, PPM1L, PPP1CC, PPP1R13L, PPP1R37, PPP1R3B, PPP1R3C, PPP2R1A, PPP2R2A, PPP2R2B, PPP2R2C, PPP2R2D, PPP2R5A, PPP2R5D, PPP2R5E, PPP3CA, PPP3CB, PPP3CC, PPP4R4, PPP6R1, PPP6R2, PRDX2, PREP
- PRF1, PRIMPOL, PRKAB1, PRKACA, PRKACB, PRKACG, PRKAR1A, PRKCD, PRKCH, PRKCI, PRKCZ, PRKRA, PRPSAP1, PRR12, PRR15L, PRR9, PRRC2A, PRRC2B, PRRC2C, PRTG, PRTN3, PRUNE1, PRUNE2, PRXL2B, PSAPL1, PSAT1, PSMA5, PSMB9, PSMD10, PSMD8, PSMD9, PSME1, PSMF1, PSPH, PSRC1, PTEN, PTGES3, PTPN21, PTPN7, PTPRQ, PTPRZ1, PTS, PTTG1, PTTG2, PUM1, PUM2, PXK, PYCR3, PYGB, QARS1
- QPCT, R3HCC1, R3HDML, RAB24, RAB32, RAB3C, RAB3GAP2, RAB41, RABEP2, RABGAP1, RABGEF1, RALGAPA1, RANBP1, RAP1GAP, RAP1GDS1, RAPGEF3, RAPGEF6, RARS1, RASGRP1, RASGRP3, RB1CC1, RBKS, RBM46, RBMS1, RBP1, RC3H1, RCAN1, RCHY1, REG3A, REG3G, RELA, RELT, RETREG2, RETSAT, RGN, RGP1, RGS16, RGS2, RGS4, RGS5, RGS7, RIC8A, RIC8B, RIIAD1, RILPL2, RIN2, RIOK1, RIOK2, RIPK2, RIPOR2
- RLBP1, RNASEL, RNF123, RNF148, RNF151, RNF180, RNF19B, RNF207, RNF213, RNF216, RNF25, RNF31, RNH1, ROCK2, RPAP3, RPE, RPEL1, RPL23, RPL36, RPS10, RPS11, RPS12, RPS18, RPS23, RPS28, RPS6KA1, RPS6KB2, RRM1, RRM2, RTL1, RTTN, RUBCNL, RUFY3, RUSC1, S100A1, S100A16, S100A3, S100A7, S100A7A, S100G, SAC3D1, SAMD4B, SAMD9, SAMD9L, SAMTOR, SAPCD2, SARS1, SAV1, SBDS, SCARB2
- SCGN, SCRN1, SCYL1, SDK1, SDS, SDSL, SELENON, SELL, SEM1, SEMA5B, SENP2, SEPTIN11, SEPTIN6, SEPTIN8, SERBP1, SERINC1, SERPINB3, SERPINB4, SERPINI1, SESN2, SFN, SGCB, SH2B2, SH2D1A, SH2D3C, SH2D4A, SH2D5, SH3BGRL, SH3BP1, SH3GL1, SH3GLB1, SH3GLB2, SH3KBP1, SHB, SHC1, SHC2, SHC4, SHISA3, SHISA7, SHMT1, SIGLEC10, SIGLEC8, SLC12A7, SLC19A2, SLC25A43, SLC25A45, SLC2A10, SLC32A1, SLC35E4, SLC38A3
- SLC39A6, SLC44A5, SLC66A3, SLC6A2, SLC9A5, SLFNL1, SLK, SLX4IP, SMAP2, SMG7, SMG9, SMPDL3B, SMYD2, SNAP29, SNAP47, SNAP91, SND1, SNF8, SNN, SNRPD2, SNX18, SNX32, SOCS3, SOCS5, SOCS7, SORD, SOS1, SOWAHC, SPART, SPATS2, SPC25, SPDL1, SPOCD1, SPRY3, SPTB, SPTBN1, SRGAP1, SRGAP2, SRGAP2C, SRGAP3, SRP19, SRP54, SRP68, SRRD, SSTR2, ST13, ST6GALNAC6, STAB1, STAB2, STAC2
- STARD10, STAT5A, STAT5B, STAU1, STEAP3, STIMATE, STING1, STK16, STK36, STK38, STK38L, STK40, STMN1, STRA8, STRADB, STRAP, STRIP1, STRIP2, STRN, STRN4, STUM, STXBP2, STXBP5, SULT1C3, SULT1C4, SULT2A1, SV2A, SWT1, SYNGR1, SYNRG, SYPL2, SYT16, TACC1, TAGAP, TAGLN2, TAL2, TALDO1, TAMM41, TANC2, TANK, TARS1, TARS3, TAX1BP1, TBC1D13, TBC1D2B, TBC1D4, TBC1D8B, TBC1D9, TBCB, TBCC
- TBCEL, TBL2, TCL1B, TCN2, TCP11L1, TCTA, TDRKH, TENT2, TENT4B, TESPA1, TEX14, TFEB, TGFBR3, TGM2, TGS1, TH, THADA, THAP12, THEMIS, THOP1, THRA, THSD1, THUMPD1, THUMPD3, TIGAR, TIGD4, TKFC, TKTL1, TM7SF3, TMC3, TMCO3, TMEM121, TMEM126A, TMEM134, TMEM161A, TMEM258, TMEM44, TMOD3, TNFAIP8L3, TNNI3, TNPO3, TNS4, TOB2, TOLLIP, TOM1, TOMM34, TP53INP1, TPD52, TPH1, TPRKB
- TPT1, TPTE, TPTE2, TRADD, TRAF2, TRAF5, TRAM2, TRAPPC11, TRAPPC4, TRAPPC8, TREH, TREX1, TRIM15, TRIM16, TRIM36, TRIM39, TRIM4, TRIM40, TRIM45, TRIM47, TRIM5, TRIM50, TRIM73, TRIM74, TRIO, TRMT44, TRMT61B, TRPC4AP, TSC1, TSC2, TSC22D2, TSC22D3, TSC22D4, TSG101, TSNARE1, TSPY1, TSPY10, TSPY2, TSPY3, TSPY4, TSPY8, TSPY9, TSPYL5, TSR3, TTBK1, TTC1, TTC12, TTC23, TTC31, TTC38
- TTF2, TTK, TTLL12, TULP2, TUSC2, TUT4, TUT7, TWF1, TXLNA, TXLNG, TXNDC9, TXNL1, TYK2, TYW3, UBA52, UBAC2, UBAP1, UBAP2, UBASH3B, UBB, UBC, UBE2F, UBE2K, UBE2L6, UBE3C, UBQLN2, UBXN1, UCHL1, UGGT1, ULK1, UMPS, UNC13D, UNC45B, UNC5CL, UNKL, UPF2, UPF3B, URGCP, USH1C, USP10, USP15, USP18, USP2, USP21, USP25, USP31, USP51, USP9X, VASH2, VAT1L
- VAV1, VBP1, VCPKMT, VPS11, VPS37B, VPS9D1, VSIG10, VSNL1, VWDE, WARS1, WASL, WBP1, WBP2NL, WDFY3, WDR31, WDR6, WDR62, WHAMM, WIPF1, WIPI2, WNK1, WNK2, WWC3, WWP1, XPNPEP1, YAE1, YARS1, YBX1, YBX3, YKT6, YPEL5, YTHDF2, YWHAB, YWHAE, YWHAG, YWHAQ, ZBTB45, ZC2HC1A, ZC3H15, ZC3H7A, ZC3H7B, ZC3HAV1, ZC3HAV1L, ZDHHC1, ZDHHC18, ZDHHC8, ZER1, ZFP30, ZKSCAN7, ZNF135
- ZNF23, ZNF263, ZNF268, ZNF385A, ZNF582, ZNF622, ZNF684, ZNF70, ZNF721, ZNF764, ZNF772, ZNF785, ZNF79, ZNF852, ZNRD2, ZSWIM6, ZSWIM7